(S)-methylmalonyl-CoA + NADP(+) = acryloyl-CoA + CO2 + NADPH
Rhea reaction RHEA:60252

Participants:
- (S)-methylmalonyl-CoA [(S)-methylmalonyl-CoA(5−)]: CHEBI:57327; formula C25H35N7O19P3S, charge -5; SMILES C[C@@H](C(=O)[O-])C(=O)SCCNC(=O)CCNC(=O)[C@H](O)C(C)(C)COP(=O)([O-])OP(=O)([O-])OC[C@H]1O[C@@H](n2cnc3c(N)ncnc32)[C@H](O)[C@@H]1OP(=O)([O-])[O-]
- NADP(+) [NADP(3−)]: CHEBI:58349; formula C21H25N7O17P3, charge -3; SMILES NC(=O)c1ccc[n+]([C@@H]2O[C@H](COP(=O)([O-])OP(=O)([O-])OC[C@H]3O[C@@H](n4cnc5c(N)ncnc54)[C@H](OP(=O)([O-])[O-])[C@@H]3O)[C@@H](O)[C@H]2O)c1
- acryloyl-CoA [acryloyl-CoA(4−)]: CHEBI:57367; formula C24H34N7O17P3S, charge -4; SMILES C=CC(=O)SCCNC(=O)CCNC(=O)[C@H](O)C(C)(C)COP(=O)([O-])OP(=O)([O-])OC[C@H]1O[C@@H](n2cnc3c(N)ncnc32)[C@H](O)[C@@H]1OP(=O)([O-])[O-]
- CO2 [carbon dioxide]: CHEBI:16526; formula CO2, charge 0; SMILES O=C=O
- NADPH [NADPH(4−)]: CHEBI:57783; formula C21H26N7O17P3, charge -4; SMILES NC(=O)C1=CN([C@@H]2O[C@H](COP(=O)([O-])OP(=O)([O-])OC[C@H]3O[C@@H](n4cnc5c(N)ncnc54)[C@H](OP(=O)([O-])[O-])[C@@H]3O)[C@@H](O)[C@H]2O)C=CC1
Reaction SMILES (left to right): C[C@@H](C(=O)[O-])C(=O)SCCNC(=O)CCNC(=O)[C@H](O)C(C)(C)COP(=O)([O-])OP(=O)([O-])OC[C@H]1O[C@@H](N2C=NC3=C2N=CN=C3N)[C@H](O)[C@@H]1OP(=O)([O-])[O-].NC(=O)C1=CC=C[N+]([C@@H]2O[C@H](COP(=O)([O-])OP(=O)([O-])OC[C@H]3O[C@@H](N4C=NC5=C4N=CN=C5N)[C@H](OP(=O)([O-])[O-])[C@@H]3O)[C@@H](O)[C@H]2O)=C1>>C=CC(=O)SCCNC(=O)CCNC(=O)[C@H](O)C(C)(C)COP(=O)([O-])OP(=O)([O-])OC[C@H]1O[C@@H](N2C=NC3=C2N=CN=C3N)[C@H](O)[C@@H]1OP(=O)([O-])[O-].O=C=O.NC(=O)C1=CN([C@@H]2O[C@H](COP(=O)([O-])OP(=O)([O-])OC[C@H]3O[C@@H](N4C=NC5=C4N=CN=C5N)[C@H](OP(=O)([O-])[O-])[C@@H]3O)[C@@H](O)[C@H]2O)C=CC1
Status: approved, chemically balanced.

Enzymes curated in Swiss-Prot (1 proteins, 1 organisms):
- Cereibacter sphaeroides (strain ATCC 17023 / DSM 158 / JCM 6121 / CCUG 31486 / LMG 2827 / NBRC 12203 / NCIMB 8253 / ATH 2.4.1.) (Rhodobacter sphaeroides): ccr, Crotonyl-CoA carboxylase/reductase (Q3IZ91; experimental; PMID:18819910, PMID:19458256)

Literature: PMID:19458256
